Data on one enzyme class from the literature (BRENDA)

Natural substrates and products:
- cyclooctat-9-ene-5,7-diol + reduced acceptor + O2 -> cyclooctatin + acceptor + H2O (the enzyme is involved in biosynthesis of cyclooctatin); Streptomyces melanosporofaciens, Streptomyces melanosporofaciens M1614-43f2 [Kim 2009]
- cyclooctat-9-ene-5,7-diol + reduced acceptor + O2 -> cyclooctatin + acceptor + H2O (the enzyme is involved in the biosynthesis of cyclooctatin); Streptomyces melanosporofaciens [Görner 2016]

Substrates and products:
- cyclooctat-9-ene-5,7-diol + reduced acceptor + O2 -> cyclooctatin + acceptor + H2O; Streptomyces melanosporofaciens, Streptomyces melanosporofaciens M1614-43f2 [Kim 2009]
- cyclooctat-9-ene-5,7-diol + reduced acceptor + O2 -> cyclooctatin + acceptor + H2O (the reductase/ferredoxin system from Streptomyces afghaniensis (AfR/Afx) is superior in activating the cylcooctatin-specific class I P450s CotB3/CotB4 compared to the conventional Pseudomonas putida reductase/ferredoxin system (PdR/Pdx)); Streptomyces melanosporofaciens [Görner 2016]

Cofactors:
- cytochrome P450; Streptomyces melanosporofaciens [Kim 2009, Görner 2016]

Function:
- metabolism (the enzyme is involved in biosynthesis of cyclooctatin); Streptomyces melanosporofaciens [Kim 2009]
- metabolism (the enzyme is involved in the biosynthesis of cyclooctatin); Streptomyces melanosporofaciens [Görner 2016]

Cloning:
- expression in Escherichia coli BL21(DE3); Streptomyces melanosporofaciens [Görner 2016]
- overexpression of the cyclooctatin biosynthetic gene cluster in Escherichia coli; Streptomyces melanosporofaciens [Kim 2009]

Application:
- synthesis (efficient heterologous reconstitution of the cyclooctatin biosynthesis cluster by introduction of a novel, non-native Streptomyces-derived redox system (reductase/ferredoxin system from Streptomyces afghaniensis). The complete, heterologous biosynthesis cascade is established in Escherichia coli. The microbial production system allows for a 43fold increased cyclooctatin yield compared to the native producer Streptomyces melanosporofaciens); Streptomyces melanosporofaciens [Görner 2016]

Enzyme: EC 1.14.99.62: cyclooctatin synthase.
MetaCyc pathways: cyclooctatin biosynthesis
Protein:
- cotB4 (C9K1X7); Streptomyces melanosporofaciens, Streptomyces melanosporofaciens M1614-43f2 [Kim 2009, Görner 2016]
Names used:
- CotB4; Streptomyces melanosporofaciens [Kim 2009, Görner 2016]

References:
[Kim 2009] Kim, S.; Zhao, P.; Igarashi, M.; Sawa, R.; Tomita, T.; Nishiyama, M.; Kuzuyama, T. Cloning and heterologous expression of the cyclooctatin biosynthetic gene cluster afford a diterpene cyclase and two P450 hydroxylases (2009), Chem. Biol., 16, 736-743 .
[Görner 2016] Görner, C.; Schrepfer, P.; Redai, V.; Wallrapp, F.; Loll, B.; Eisenreich, W.; Haslbeck, M.; Brück, T. Identification, characterization and molecular adaptation of class I redox systems for the production of hydroxylated diterpenoids (2016), Microb. Cell Fact., 15, 86 .